GEMM_RNA_motif regulon
Vibrio angustum S14, RegPrecise 3

Biological process: Second messenger response
Effector: Cyclic diguanylate
Regulator family: RF01051
Regulog: GEMM_RNA_motif - Vibrionales
Regulator type: RNA regulatory element
Size: 1 genes in 1 operons
Method: comparative genomics reconstruction; positions are relative to the first gene's start codon

Regulated operons:
Operon tfoX
  Element: TCACGAACTGGCAAA... at -224 (score 74.2)
  tfoX (VAS14_03998): Positive regulator of competence TfoX
